beta-cryptoxanthin,donor:oxygen oxidoreductase (3'-hydroxyechinenone-forming)
KEGG reaction R07564

Equation:
beta-Cryptoxanthin + 2 Reduced acceptor + 2 Oxygen <=> 3'-Hydroxyechinenone + 2 Acceptor + 3 H2O

Compounds:
  H2O (C00001, H2O)
  Oxygen (C00007, O2)
  Acceptor (C00028)
  Reduced acceptor (C00030)
  beta-Cryptoxanthin (C08591, C40H56O)
  3'-Hydroxyechinenone (C15965, C40H54O2)

Substrate-product pairs:
  beta-Cryptoxanthin / 3'-Hydroxyechinenone (RC01900)

Pathways:
  Carotenoid biosynthesis (map00906)
  Biosynthesis of secondary metabolites (map01110)

Enzymes:
  beta-carotene 4-ketolase (EC 1.14.99.63)

Orthologs:
  beta-carotene/zeaxanthin 4-ketolase (crtW, BKT, K09836)
  beta-carotene 4-ketolase/3-hydroxylase (CRTS, ASY, K23037)

Comment:
  beta-carotene ketolase(crtW)
